pathway: Glycosaminoglycan degradation

ModelSEED model template for mycobacteria. Each reaction is followed by the functional roles that bring it into a model.

H2O + (Gal)3(GlcNAc)2(S)2 <=> Galactose + (Gal)2(GlcNAc)2(S)2 (rxn31532; gapfilling)
H2O + (Gal)2(GlcNAc)2(S)2 <=> N-Acetyl-D-chondrosamine + (Gal)2(GlcNAc)1(S)1 (rxn31534; gapfilling)
H2O + (Gal)2(GlcNAc)2(S)1 <=> N-Acetyl-D-chondrosamine + (Gal)2(GlcNAc)1(S)1 (rxn31533; gapfilling)
Acetyl-CoA + (GlcA)2(GlcN)1(GlcNAc)1(S)2 <=> CoA + (GlcA)2(GlcNAc)2(S)2 (rxn31535; gapfilling)
H2O + (GlcA)2(GlcNAc)2(S)2 <=> N-Acetyl-D-glucosamine + (GlcA)2(GlcNAc)1(S)2 (rxn31536; gapfilling)